Mir133a-1 (MGI:MGI:2676818)
Organism: Mus musculus
Type: Gene Ontology causal activity model

Annotated activities:
- Mir133a-1 acts causally upstream of or within negative regulation of osteoblast differentiation [PMID 21628588]
- Mir133a-1 acts causally upstream of or within response to oxygen levels [PMID 19188439]
- Mir133a-1 acts causally upstream of or within miRNA-mediated post-transcriptional gene silencing (occurs in cardiac muscle cell) [PMID 19015276]
- Mir133a-1 acts causally upstream of or within positive regulation of gene expression [PMID 22000014]
- Mir133a-1 acts causally upstream of or within cellular response to leukemia inhibitory factor [PMID 20439489]
- Mir133a-1 acts causally upstream of or within negative regulation of gene expression [PMID 21628588]
- Mir133a-1 acts causally upstream of or within response to bacterium [PMID 24205035]
- Mir133a-1 acts causally upstream of or within regulation of cardiac muscle cell proliferation [PMID 19015276]